Reaction: ({[(mannosyl),(phosphoethanolaminyl)]-dimannosyl},{phosphoethanolaminyl})-mannosyl-glucosaminyl-acylphosphatidylinositol-Protein (M4B) + Glycophosphatidylinositol (GPI) signal sequence (C-terminal peptide) = ({[(mannosyl),(phosphoethanolaminyl)]-dimannosyl},{phosphoethanolaminyl})-mannosyl-glucosaminyl-acylphosphatidylinositol (M4B) + Glycophosphatidylinositol (GPI)-anchored protein precursor
Not balanced or not checked.

The same reaction in each source database:
- BiGG: Glycophosphatidylinositol (GPI) signal sequence (C-terminal peptide) + ({[(mannosyl),(phosphoethanolaminyl)]-dimannosyl},{phosphoethanolaminyl})-mannosyl-glucosaminyl-acylphosphatidylinositol-Protein (M4B) = ({[(mannosyl),(phosphoethanolaminyl)]-dimannosyl},{phosphoethanolaminyl})-mannosyl-glucosaminyl-acylphosphatidylinositol (M4B) + Glycophosphatidylinositol (GPI)-anchored protein precursor

Names: M4B transamidase, endoplasmic reticulum

Source identifiers: BiGG M4BTAer
MetaNetX MNXR101316
